# IolR1 regulon

Organism: Paenibacillus sp. JDR-2
Source: RegPrecise 3
Regulator type: Transcription factor
Regulation mode: repressor
Size: 7 genes in 1 operons
Method: comparative genomics reconstruction; positions are relative to the first gene's start codon

Regulated operons:
Operon iolD-iolE-iolC-iolA-yrbE-iolB-iolR1
  Site: GTTAAGCGCTTAAC at -108 (score 5)
  iolD (Pjdr2_1948): 3D-(3,5/4)-trihydroxycyclohexane-1,2-dione hydrolase
  iolE (Pjdr2_1949): Inosose dehydratase (EC 4.2.1.44)
  iolC (Pjdr2_1950): 5-keto-2-deoxygluconokinase (EC 2.7.1.92)
  iolA (Pjdr2_1951): Methylmalonate-semialdehyde dehydrogenase (EC 1.2.1.27)
  yrbE (Pjdr2_1952): Predicted inositol derivative dehydrogenase
  iolB (Pjdr2_1953): 5-deoxy-glucuronate isomerase (EC 5.3.1.-)
  iolR1 (Pjdr2_1954): Transcriptional regulator of inositol utilization, LacI family

Biological process: Inositol utilization
Regulator family: LacI
Regulator locus tag: Pjdr2_1954
Regulog: IolR1 - Bacillales
